Pathway figure: Mannose-6-phosphate biosynthetic pathway
Paper: Targeted Analysis of Lysosomal Directed Proteins and Their Sites of Mannose-6-phosphate Modification. Tomislav Čaval, et al. Mol Cell Proteomics. 2019 Jan;18(1):16-27. PMC6317476, F1

Caption: Mannose-6-phosphate biosynthetic pathway. Biosynthesis starts with a co-translational transfer of a 14-sugar glycan precursor, onto an asparagine residue of a nascent polypeptide (steps 1–4). Next, the modified protein undergoes sequential trimming by glucosidases and mannosidase that remove glucose and mannose moieties, respectively (steps 4–7). Loss of one mannose residue in step 7 serves as a checkpoint of a proper folding state of a protein and enables transfer to the cis-Golgi (steps 7–8). As the protein traverses the Golgi it undergoes further modification by a GlcNAc-phosphotransferase to obtain the M6P tag enabling recognition of the M6P modified proteins and subsequent transfer into the lysosome. Note that the steps 1–7 occur in the endoplasmic reticulum, whereas steps 8–11 occur in the Golgi compartment.
